Riboflavin metabolism (KEGG pathway; reactions matched in BKMS-react)

1. 5-amino-6-(5-phospho-D-ribitylamino)uracil + NADP+ = 5-amino-6-(5-phospho-D-ribosylamino)uracil + NADPH + H+
   enzyme: 5-amino-6-(5-phosphoribosylamino)uracil reductase (EC 1.1.1.193) [Escherichia coli K-12 ribD; Arabidopsis thaliana PYRR; Bacillus subtilis subsp. subtilis str. 168 ribD]
   note: natural substrates
   ids: KEGG R03458; MetaCyc RIBOFLAVINSYNREDUC-RXN; SABIO-RK 3252; BRENDA BR29246
2. 5-amino-6-(5-phospho-D-ribitylamino)uracil + H2O = 5-amino-6-(D-ribitylamino)uracil + phosphate
   enzyme: 5-amino-6-(5-phospho-D-ribitylamino)uracil phosphatase (EC 3.1.3.104) [Escherichia coli K-12 ybjI, yigB; Arabidopsis thaliana FHY1, GPP1, PYRP2; Bacillus subtilis subsp. subtilis str. 168 ycsE, yitU, ywtE]
   note: natural substrates
   ids: KEGG R07280; MetaCyc RIBOPHOSPHAT-RXN; SABIO-RK 8920; BRENDA BR51773
3. FMNH2 + NADP+ = FMN + NADPH + H+
   enzyme: ferredoxin-NADP+ reductase (EC 1.18.1.2) [Escherichia coli K-12 fpr; Arabidopsis thaliana LFNR1, LFNR2, RFNR1, RFNR2; Bacillus subtilis subsp. subtilis str. 168 ycgT, yumC];  (EC 1.5.1); flavin reductase (NADPH) (EC 1.5.1.30) [Homo sapiens BLVRB; Mus musculus Blvrb]; flavin reductase (NADH) (EC 1.5.1.36); FMN reductase (NADPH) (EC 1.5.1.38) [Saccharomyces cerevisiae S288C ARO2; Escherichia coli K-12 ssuE; Bacillus subtilis subsp. subtilis str. 168 nfrA1]; FMN reductase [NAD(P)H] (EC 1.5.1.39) [Saccharomyces cerevisiae S288C LOT6; Bacillus subtilis subsp. subtilis str. 168 nfrA2]; riboflavin reductase [NAD(P)H] (EC 1.5.1.41) [Escherichia coli K-12 fre]; FMN reductase (NADH) (EC 1.5.1.42) [Escherichia coli K-12 rutF]; FAD reductase [NAD(P)H] (EC 1.5.1.45)
   note: see R05705 (NADH); natural substrates
   ids: KEGG R05706; MetaCyc FMNREDUCT-RXN,RXN-12444; SABIO-RK 5302; BRENDA BR36899
4. FMNH2 + NAD+ = FMN + NADH + H+
   enzyme: phenol 2-monooxygenase (NADPH) (EC 1.14.13.7); rubredoxin-NAD(P)+ reductase (EC 1.18.1.4);  (EC 1.5.1); flavin reductase (NADPH) (EC 1.5.1.30) [Homo sapiens BLVRB; Mus musculus Blvrb]; flavin reductase (NADH) (EC 1.5.1.36); FAD reductase (NADH) (EC 1.5.1.37); FMN reductase (NADPH) (EC 1.5.1.38) [Saccharomyces cerevisiae S288C ARO2; Escherichia coli K-12 ssuE; Bacillus subtilis subsp. subtilis str. 168 nfrA1]; FMN reductase [NAD(P)H] (EC 1.5.1.39) [Saccharomyces cerevisiae S288C LOT6; Bacillus subtilis subsp. subtilis str. 168 nfrA2]; riboflavin reductase [NAD(P)H] (EC 1.5.1.41) [Escherichia coli K-12 fre]; FMN reductase (NADH) (EC 1.5.1.42) [Escherichia coli K-12 rutF]
   note: see R05706 (NADPH); natural substrates
   ids: KEGG R05705; MetaCyc FMNREDUCT-RXN_WOP,RXN-9510; SABIO-RK 5301; BRENDA BR36899_WOP
5. reduced riboflavin + NADP+ = riboflavin + NADPH + H+
   enzyme: flavin reductase (NADPH) (EC 1.5.1.30) [Homo sapiens BLVRB; Mus musculus Blvrb]; FMN reductase (NADPH) (EC 1.5.1.38) [Saccharomyces cerevisiae S288C ARO2; Escherichia coli K-12 ssuE; Bacillus subtilis subsp. subtilis str. 168 nfrA1]; riboflavin reductase [NAD(P)H] (EC 1.5.1.41) [Escherichia coli K-12 fre]
   note: natural substrates
   ids: KEGG R05707; MetaCyc NADPH-DEHYDROGENASE-FLAVIN-RXN,RXN-12445; SABIO-RK 1843; BRENDA BR36901
6. alpha-D-glucose 1-phosphate + riboflavin = D-glucose + FMN
   enzyme: riboflavin phosphotransferase (EC 2.7.1.42)
   note: natural substrates
   ids: KEGG R00550; MetaCyc RIBOFLAVIN-PHOSPHOTRANSFERASE-RXN; BRENDA BR47427,BS353978
7. 2 6,7-dimethyl-8-(1-D-ribityl)lumazine = riboflavin + 4-(1-D-ribitylamino)-5-amino-2,6-dihydroxypyrimidine
   enzyme: riboflavin synthase (EC 2.5.1.9) [Saccharomyces cerevisiae S288C RIB5; Escherichia coli K-12 ribC; Bacillus subtilis subsp. subtilis str. 168 ribE]
   note: natural substrates
   ids: KEGG R00066; MetaCyc RIBOFLAVIN-SYN-RXN; SABIO-RK 653; BRENDA BR47473
8. D-ribulose 5-phosphate = formate + L-3,4-dihydroxybutan-2-one 4-phosphate
   enzyme: 3,4-dihydroxy-2-butanone-4-phosphate synthase (EC 4.1.99.12) [Saccharomyces cerevisiae S288C RIB3; Escherichia coli K-12 ribB; Arabidopsis thaliana RIBA1, RIBA2; Bacillus subtilis subsp. subtilis str. 168 ribBA]
   note: natural substrates
   ids: KEGG R07281; MetaCyc DIOHBUTANONEPSYN-RXN; SABIO-RK 9052; BRENDA BR48836
9. CTP + riboflavin = CDP + FMN
   enzyme: CTP-dependent riboflavin kinase (EC 2.7.1.161); riboflavin kinase (EC 2.7.1.26) [Homo sapiens RFK; Mus musculus Rfk; Saccharomyces cerevisiae S288C FMN1; Escherichia coli K-12 ribF; Arabidopsis thaliana FHY; Bacillus subtilis subsp. subtilis str. 168 ribC, ribR]
   note: natural substrates
   ids: KEGG R08574; MetaCyc RXN-9296; SABIO-RK 15496; BRENDA BR48885
10. 2,5-diamino-6-(5-phospho-D-ribitylamino)pyrimidin-4(3H)-one + NADP+ = 2,5-diamino-6-(5-phospho-D-ribosylamino)pyrimidin-4(3H)-one + NADPH + H+
   enzyme: 2,5-diamino-6-(ribosylamino)-4(3H)-pyrimidinone 5'-phosphate reductase (EC 1.1.1.302) [Saccharomyces cerevisiae S288C RIB7]
   note: natural substrates
   ids: KEGG R09376; MetaCyc RXN-14171; BRENDA BR49150,BS402326
11. 2,5-diamino-6-(5-phospho-D-ribitylamino)pyrimidin-4(3H)-one + NAD+ = 2,5-diamino-6-(5-phospho-D-ribosylamino)pyrimidin-4(3H)-one + NADH + H+
   enzyme: 2,5-diamino-6-(ribosylamino)-4(3H)-pyrimidinone 5'-phosphate reductase (EC 1.1.1.302) [Saccharomyces cerevisiae S288C RIB7]
   note: natural substrates
   ids: KEGG R09375; MetaCyc RXN-10057; BRENDA BR49150_WOP,BS402325
12. 2,5-Diamino-6-(5-phospho-D-ribitylamino)pyrimidin-4(3H)-one + H2O <=> 5-Amino-6-(5'-phospho-D-ribitylamino)uracil + Ammonia
   enzyme: no enzyme assigned; diaminohydroxyphosphoribosylaminopyrimidine deaminase (EC 3.5.4.26) [Saccharomyces cerevisiae S288C RIB2; Escherichia coli K-12 ribD; Arabidopsis thaliana PYRD; Bacillus subtilis subsp. subtilis str. 168 ribD]
   note: deaminase; natural substrates
   ids: KEGG R09377; MetaCyc RXN-10058
13. 1-deoxy-L-glycero-tetrulose 4-phosphate + 5-amino-6-(D-ribitylamino)uracil = 6,7-dimethyl-8-(D-ribityl)lumazine + 2 H2O + phosphate
   enzyme: 6,7-dimethyl-8-ribityllumazine synthase (EC 2.5.1.78) [Saccharomyces cerevisiae S288C RIB4; Escherichia coli K-12 ribE; Arabidopsis thaliana At2g44050; Bacillus subtilis subsp. subtilis str. 168 ribH]; riboflavin synthase (EC 2.5.1.9) [Saccharomyces cerevisiae S288C RIB5; Escherichia coli K-12 ribC; Bacillus subtilis subsp. subtilis str. 168 ribE]
   note: natural substrates
   ids: KEGG R04457; MetaCyc LUMAZINESYN-RXN; SABIO-RK 7642,8561; BRENDA BR49183,BS411397,BS422660
14. Reduced FMN + Oxygen <=> Dimethylbenzimidazole + D-Erythrose 4-phosphate + H2O
   enzyme: aerobic 5,6-dimethylbenzimidazole synthase (EC 1.13.11.79)
   note: incomplete reaction; natural substrates
   ids: KEGG R09083
15. ATP + FMN = diphosphate + FAD
   enzyme: FAD synthase (EC 2.7.7.2) [Homo sapiens FLAD1; Mus musculus Flad1; Saccharomyces cerevisiae S288C FAD1; Escherichia coli K-12 ribF; Arabidopsis thaliana FADS1, RIBF1, RIBF2; Bacillus subtilis subsp. subtilis str. 168 ribC]
   note: natural substrates
   ids: KEGG R00161; MetaCyc FADSYN-RXN; SABIO-RK 390; BRENDA BR47867
16. FMN + H2O = riboflavin + phosphate
   enzyme: alkaline phosphatase (EC 3.1.3.1) [Homo sapiens ALPP, ALPI, ALPG, ALPL; Mus musculus Iap, Alpg, Alpl; Saccharomyces cerevisiae S288C PHO8; Escherichia coli K-12 phoA; Bacillus subtilis subsp. subtilis str. 168 phoB, phoA, phoD]; FMN hydrolase (EC 3.1.3.102) [Arabidopsis thaliana FHY1, FHY]; 5-amino-6-(5-phospho-D-ribitylamino)uracil phosphatase (EC 3.1.3.104) [Escherichia coli K-12 ybjI, yigB; Arabidopsis thaliana FHY1, GPP1, PYRP2; Bacillus subtilis subsp. subtilis str. 168 ycsE, yitU, ywtE]; acid phosphatase (EC 3.1.3.2) [Homo sapiens ACP7, ACP5, ACP1, ACP2, ACP3; Mus musculus Acp7, Acp5, Acp1, Acp2, Acp3; Saccharomyces cerevisiae S288C PHO3, PHO5, PHO11, PHO12, DIA3, LTP1; Escherichia coli K-12 aphA; Arabidopsis thaliana PAP10, PAP11, PAP12, PAP13, PAP15, PAP17, PAP18, PAP19, PAP20, PAP21, PAP22, PAP23]; 3-phytase (EC 3.1.3.8) [Bacillus subtilis subsp. subtilis str. 168 phy]
   note: natural substrates
   ids: KEGG R00548; MetaCyc RXN0-5187; SABIO-RK 964; BRENDA BR51716
17. riboflavin + H2O = ribitol + lumichrome
   enzyme: riboflavinase (EC 3.5.99.1)
   note: natural substrates
   ids: KEGG R01732; MetaCyc RIBOFLAVINASE-RXN; BRENDA BR26121
18. ATP + riboflavin = ADP + FMN
   enzyme: CTP-dependent riboflavin kinase (EC 2.7.1.161); riboflavin kinase (EC 2.7.1.26) [Homo sapiens RFK; Mus musculus Rfk; Saccharomyces cerevisiae S288C FMN1; Escherichia coli K-12 ribF; Arabidopsis thaliana FHY; Bacillus subtilis subsp. subtilis str. 168 ribC, ribR]
   note: natural substrates
   ids: KEGG R00549; MetaCyc RIBOFLAVINKIN-RXN; SABIO-RK 277; BRENDA BR47765
19. 6,7-Dimethyl-8-(D-ribityl)lumazine <=> 7-Hydroxy-6-methyl-8-ribityllumazine
   enzyme: no enzyme assigned
   note: unclear reaction; natural substrates
   ids: KEGG R04458
20. FAD + H2O = AMP + FMN
   enzyme: FAD diphosphatase (EC 3.6.1.18) [Homo sapiens FLAD1, NUDT6; Mus musculus Flad1, Nudt6; Saccharomyces cerevisiae S288C FPY1; Arabidopsis thaliana NUDT23]; nucleotide diphosphatase (EC 3.6.1.9) [Homo sapiens ASMTL, ENPP1, ENPP3, NUDT15; Mus musculus Enpp1, Enpp3, Nudt15; Saccharomyces cerevisiae S288C NPP1, NPP2, YOR111W; Escherichia coli K-12 yhdE, nudI; Bacillus subtilis subsp. subtilis str. 168 maf]
   note: natural substrates
   ids: KEGG R00160; MetaCyc FAD-PYROPHOSPHATASE-RXN; SABIO-RK 718; BRENDA BR22758
21. GTP + 4 H2O = formate + 2,5-diamino-6-hydroxy-4-(5-phospho-D-ribosylamino)pyrimidine + 2 phosphate
   enzyme: GTP cyclohydrolase II (EC 3.5.4.25) [Saccharomyces cerevisiae S288C RIB1; Escherichia coli K-12 ribA; Arabidopsis thaliana RIBA1, RIBA3; Bacillus subtilis subsp. subtilis str. 168 ribBA]
   note: multi-step reaction; natural substrates, multi-step reaction
   ids: KEGG R00425; MetaCyc GTP-CYCLOHYDRO-II-RXN; BRENDA BR26117
22. 2,5-diamino-6-hydroxy-4-(5-phospho-D-ribosylamino)pyrimidine + H2O = 5-amino-6-(5-phospho-D-ribosylamino)uracil + NH3
   enzyme: diaminohydroxyphosphoribosylaminopyrimidine deaminase (EC 3.5.4.26) [Saccharomyces cerevisiae S288C RIB2; Escherichia coli K-12 ribD; Arabidopsis thaliana PYRD; Bacillus subtilis subsp. subtilis str. 168 ribD]
   note: natural substrates
   ids: KEGG R03459; MetaCyc RIBOFLAVINSYNDEAM-RXN; SABIO-RK 3253; BRENDA BR26118
23. GTP + 3 H2O = 2-amino-5-formylamino-6-(5-phospho-D-ribosylamino)pyrimidin-4(3H)-one + 2 phosphate
   enzyme: GTP cyclohydrolase IIa (EC 3.5.4.29)
   note: natural substrates
   ids: KEGG R07306; MetaCyc RXN-10055; BRENDA BR47585
24. 2-amino-5-formylamino-6-(5-phospho-D-ribosylamino)pyrimidin-4(3H)-one + H2O = 2,5-diamino-6-(5-phospho-D-ribosylamino)pyrimidin-4(3H)-one + formate
   enzyme: 2-amino-5-formylamino-6-ribosylaminopyrimidin-4(3H)-one 5'-monophosphate deformylase (EC 3.5.1.102)
   note: natural substrates
   ids: KEGG R09374; MetaCyc RXN-10056; BRENDA BR49204
Gene names in square brackets are Swiss-Prot proteins with that EC number.